A mathematical model

Compartments: default_compartment (size 1e-18); dendgeom (size 1.257e-13)

Species
- PKC_slash_PKC_minus_Ca [dendgeom]: initial 3.72076e-17
- PKC_slash_PKC_minus_DAG_minus_AA_star_ [dendgeom]: initial 4.91368e-18
- PKC_slash_PKC_minus_Ca_minus_AA_star_ [dendgeom]: initial 1.75007e-16
- PKC_slash_PKC_minus_Ca_minus_memb_star_ [dendgeom]: initial 1.38955e-17
- PKC_slash_PKC_minus_DAG_minus_memb_star_ [dendgeom]: initial 9.43516e-21
- PKC_slash_PKC_minus_basal_star_ [dendgeom]: initial 0
- PKC_slash_PKC_minus_AA_star_ [dendgeom]: initial 1.81331e-17
- PKC_slash_PKC_minus_Ca_minus_DAG [dendgeom]: initial 8.46314e-23
- PKC_slash_PKC_minus_DAG [dendgeom]: initial 1.16101e-16
- PKC_slash_PKC_minus_DAG_minus_AA [dendgeom]: initial 2.51883e-19
- PKC_slash_PKC_minus_cytosolic [dendgeom]: initial 1
- AA [dendgeom]: initial 0
- PLA2_slash_PLA2_minus_cytosolic [dendgeom]: initial 0.4
- PLA2_slash_PLA2_minus_Ca_star_ [dendgeom]: initial 0
- PLA2_slash_PLA2_minus_Ca_star__slash_kenz_slash_kenz_cplx [dendgeom]: initial 0
- PLA2_slash_PIP2_minus_PLA2_star_ [dendgeom]: initial 0
- PLA2_slash_PIP2_minus_PLA2_star__slash_kenz_slash_kenz_cplx [dendgeom]: initial 0
- PLA2_slash_PIP2_minus_Ca_minus_PLA2_star_ [dendgeom]: initial 0
- PLA2_slash_PIP2_minus_Ca_minus_PLA2_star__slash_kenz_slash_kenz_cplx [dendgeom]: initial 0
- PLA2_slash_DAG_minus_Ca_minus_PLA2_star_ [dendgeom]: initial 0
- PLA2_slash_DAG_minus_Ca_minus_PLA2_star__slash_kenz_slash_kenz_cplx [dendgeom]: initial 0
- PLA2_slash_PLA2_star__minus_Ca [dendgeom]: initial 0
- PLA2_slash_PLA2_star__minus_Ca_slash_kenz_slash_kenz_cplx [dendgeom]: initial 0
- PLA2_slash_PLA2_star_ [dendgeom]: initial 0
- MAPK_slash_craf_minus_1 [dendgeom]: initial 0.5
- MAPK_slash_craf_minus_1_star_ [dendgeom]: initial 0
- MAPK_slash_MAPKK [dendgeom]: initial 0.5
- MAPK_slash_MAPK [dendgeom]: initial 3.59997
- MAPK_slash_craf_minus_1_star__star_ [dendgeom]: initial 0
- MAPK_slash_MAPK_minus_tyr [dendgeom]: initial 0
- MAPK_slash_MAPKK_star_ [dendgeom]: initial 0
- MAPK_slash_MAPKK_star__slash_MAPKKtyr_slash_MAPKKtyr_cplx [dendgeom]: initial 0
- MAPK_slash_MAPKK_star__slash_MAPKKthr_slash_MAPKKthr_cplx [dendgeom]: initial 0
- MAPK_slash_MAPKK_minus_ser [dendgeom]: initial 0
- MAPK_slash_Raf_minus_GTP_minus_Ras [dendgeom]: initial 0
- MAPK_slash_Raf_minus_GTP_minus_Ras_slash_Raf_minus_GTP_minus_Ras_dot_1_slash_Raf_minus_GTP_minus_Ras_dot_1_cplx [dendgeom]: initial 0
- MAPK_slash_Raf_minus_GTP_minus_Ras_slash_Raf_minus_GTP_minus_Ras_dot_2_slash_Raf_minus_GTP_minus_Ras_dot_2_cplx [dendgeom]: initial 0
- MAPK_slash_Raf_star__minus_GTP_minus_Ras [dendgeom]: initial 0
- MAPK_slash_Raf_star__minus_GTP_minus_Ras_slash_Raf_star__minus_GTP_minus_Ras_dot_1_slash_Raf_star__minus_GTP_minus_Ras_dot_1_cplx [dendgeom]: initial 0
- MAPK_slash_Raf_star__minus_GTP_minus_Ras_slash_Raf_star__minus_GTP_minus_Ras_dot_2_slash_Raf_star__minus_GTP_minus_Ras_dot_2_cplx [dendgeom]: initial 0
- Ras_slash_inact_minus_GEF [dendgeom]: initial 0.1
- Ras_slash_inact_minus_GEF_slash_basal_GEF_activity_slash_basal_GEF_activity_cplx [dendgeom]: initial 0
- Ras_slash_GEF_star_ [dendgeom]: initial 0
- Ras_slash_GEF_star__slash_GEF_star__minus_act_minus_ras_slash_GEF_star__minus_act_minus_ras_cplx [dendgeom]: initial 0
- Ras_slash_GTP_minus_Ras [dendgeom]: initial 0
- Ras_slash_GDP_minus_Ras [dendgeom]: initial 0.5
- Ras_slash_GAP_star_ [dendgeom]: initial 0
- Ras_slash_GAP [dendgeom]: initial 0.01
- Ras_slash_GAP_slash_GAP_minus_inact_minus_ras_slash_GAP_minus_inact_minus_ras_cplx [dendgeom]: initial 0
- Ras_slash_CaM_minus_GEF [dendgeom]: initial 0
- Ras_slash_CaM_minus_GEF_slash_CaM_minus_GEF_minus_act_minus_ras_slash_CaM_minus_GEF_minus_act_minus_ras_cplx [dendgeom]: initial 0
- Ca [dendgeom]: initial 0.08
- PKC_minus_active_slash_PKC_minus_act_minus_raf_slash_PKC_minus_act_minus_raf_cplx [dendgeom]: initial 0
- PKC_minus_active_slash_PKC_minus_inact_minus_GAP_slash_PKC_minus_inact_minus_GAP_cplx [dendgeom]: initial 0
- PKC_minus_active_slash_PKC_minus_act_minus_GEF_slash_PKC_minus_act_minus_GEF_cplx [dendgeom]: initial 0
- PKC_minus_active_slash_phosph_minus_AC2_slash_phosph_minus_AC2_cplx [dendgeom]: initial 0
- MAPK_star_ [dendgeom]: initial 0
- MAPK_star__slash_MAPK_star__slash_MAPK_star__cplx [dendgeom]: initial 0
- MAPK_star__slash_MAPK_star__minus_feedback_slash_MAPK_star__minus_feedback_cplx [dendgeom]: initial 0
- MKP_minus_1 [dendgeom]: initial 0.0240003
- MKP_minus_1_slash_MKP1_minus_tyr_minus_deph_slash_MKP1_minus_tyr_minus_deph_cplx [dendgeom]: initial 0
- MKP_minus_1_slash_MKP1_minus_thr_minus_deph_slash_MKP1_minus_thr_minus_deph_cplx [dendgeom]: initial 0
- PPhosphatase2A [dendgeom]: initial 1
- PPhosphatase2A_slash_craf_minus_deph_slash_craf_minus_deph_cplx [dendgeom]: initial 0
- PPhosphatase2A_slash_MAPKK_minus_deph_slash_MAPKK_minus_deph_cplx [dendgeom]: initial 0
- PPhosphatase2A_slash_MAPKK_minus_deph_minus_ser_slash_MAPKK_minus_deph_minus_ser_cplx [dendgeom]: initial 0
- PPhosphatase2A_slash_craf_star__star__minus_deph_slash_craf_star__star__minus_deph_cplx [dendgeom]: initial 0
- CaM_slash_CaM [dendgeom]: initial 20
- CaM_slash_CaM_minus_Ca3 [dendgeom]: initial 0
- CaM_slash_CaM_minus_TR2_minus_Ca2 [dendgeom]: initial 0
- CaM_slash_CaM_minus_Ca4 [dendgeom]: initial 0
- PLA2_slash_APC [dendgeom]: initial 30; fixed. arachodonylphosphatidylcholine is the favoured substrate from Wijkander and Sundler, JBC 202 pp 873-880, 1991. Their assay used 30 uM substrate, which is what the kinetics in this model are based on. For the later model we should locate a more realistic value for APC.
- temp_minus_PIP2 [dendgeom]: initial 2.5; fixed. This isn\'t explicitly present in the M&L model, but is obviously needed. I assume its conc is fixed at 1uM for now, which is a bit high. PLA2 is stim 7x by PIP2 @ 0.5 uM (Leslie and Channon BBA 1045:261(1990) Leslie and Channon say PIP2 is present at 0.1 - 0.2mol% range in membs, which comes to 50 nM. Ref is Majerus et al Cell 37 pp 701-703 1984 Lets use a lower level of 30 nM, same ref....
- DAG [dendgeom]: initial 12.1999; fixed
- IP3 [dendgeom]: initial 0.730005; fixed. Peak IP3 is perhaps 15 uM, basal <= 0.2 uM.
- Ca_input [dendgeom]: initial 0.08; fixed
- PKC_minus_active [dendgeom]: initial 0.3; fixed

Reactions
1. PKC_slash_PKC_minus_act_minus_by_minus_Ca: PKC_slash_PKC_minus_cytosolic [dendgeom] + Ca [dendgeom] <=> PKC_slash_PKC_minus_Ca [dendgeom]
   rate = kf * PKC_slash_PKC_minus_cytosolic * Ca - kb * PKC_slash_PKC_minus_Ca
   with kf = 7.54205e-14 litre^2 10^-6 mole^-1 second^-1, kb = 6.285e-14 litre second^-1
   Need est of rate of assoc of Ca and PKC. Assume it is fast The original parameter-searched kf of 439.4 has been scaled by 1/6e8 to account for change of units to n. Kf now 8.16e-7, kb=.6085 Raised kf to 1e-6 to match Ca curve, kb to .5
2. PKC_slash_PKC_minus_act_minus_by_minus_DAG: DAG [dendgeom] + PKC_slash_PKC_minus_Ca [dendgeom] <=> PKC_slash_PKC_minus_Ca_minus_DAG [dendgeom]
   rate = kf * DAG * PKC_slash_PKC_minus_Ca - kb * PKC_slash_PKC_minus_Ca_minus_DAG
   with kf = 1.00557e-15 litre^2 10^-6 mole^-1 second^-1, kb = 1.08539e-12 litre second^-1
   Need est of rate. Assume it is fast Obtained from param search kf raised 10 X : see Shinomura et al PNAS 88 5149-5153 1991. kf changed from 3.865e-7 to 2.0e-7 in line with closer analysis of Shinomura data. 26 June 1996: Corrected DAG data: reduce kf 15x from 2e-7 to 1.333e-8
3. PKC_slash_PKC_minus_Ca_minus_to_minus_memb: PKC_slash_PKC_minus_Ca [dendgeom] <=> PKC_slash_PKC_minus_Ca_minus_memb_star_ [dendgeom]
   rate = kf * PKC_slash_PKC_minus_Ca - kb * PKC_slash_PKC_minus_Ca_minus_memb_star_
   with kf = 1.59702e-13 litre second^-1, kb = 4.40277e-13 litre second^-1
4. PKC_slash_PKC_minus_DAG_minus_to_minus_memb: PKC_slash_PKC_minus_Ca_minus_DAG [dendgeom] <=> PKC_slash_PKC_minus_DAG_minus_memb_star_ [dendgeom]
   rate = kf * PKC_slash_PKC_minus_Ca_minus_DAG - kb * PKC_slash_PKC_minus_DAG_minus_memb_star_
   with kf = 1.257e-13 litre second^-1, kb = 1.257e-14 litre second^-1
   Raise kb from .087 to 0.1 to match data from Shinomura et al. Lower kf from 1.155 to 1.0 to match data from Shinomura et al.
5. PKC_slash_PKC_minus_act_minus_by_minus_Ca_minus_AA: PKC_slash_PKC_minus_Ca [dendgeom] + AA [dendgeom] <=> PKC_slash_PKC_minus_Ca_minus_AA_star_ [dendgeom]
   rate = kf * PKC_slash_PKC_minus_Ca * AA - kb * PKC_slash_PKC_minus_Ca_minus_AA_star_
   with kf = 1.50841e-16 litre^2 10^-6 mole^-1 second^-1, kb = 1.257e-14 litre second^-1
   Schaechter and Benowitz We have to increase Kf for conc scaling Changed kf to 2e-9 on Sept 19, 94. This gives better match.
6. PKC_slash_PKC_minus_act_minus_by_minus_DAG_minus_AA: PKC_slash_PKC_minus_DAG_minus_AA [dendgeom] <=> PKC_slash_PKC_minus_DAG_minus_AA_star_ [dendgeom]
   rate = kf * PKC_slash_PKC_minus_DAG_minus_AA - kb * PKC_slash_PKC_minus_DAG_minus_AA_star_
   with kf = 2.514e-13 litre second^-1, kb = 2.514e-14 litre second^-1
   Assume slowish too. Schaechter and Benowitz
7. PKC_slash_PKC_minus_basal_minus_act: PKC_slash_PKC_minus_cytosolic [dendgeom] <=> PKC_slash_PKC_minus_basal_star_ [dendgeom]
   rate = kf * PKC_slash_PKC_minus_cytosolic - kb * PKC_slash_PKC_minus_basal_star_
   with kf = 1.257e-13 litre second^-1, kb = 6.285e-12 litre second^-1
   Initial basal levels were set by kf = 1, kb = 20. In model, though, the basal levels of PKC activity are higher.
8. PKC_slash_PKC_minus_act_minus_by_minus_AA: AA [dendgeom] + PKC_slash_PKC_minus_cytosolic [dendgeom] <=> PKC_slash_PKC_minus_AA_star_ [dendgeom]
   rate = kf * AA * PKC_slash_PKC_minus_cytosolic - kb * PKC_slash_PKC_minus_AA_star_
   with kf = 1.50841e-17 litre^2 10^-6 mole^-1 second^-1, kb = 1.257e-14 litre second^-1
   Raise kf from 1.667e-10 to 2e-10 to get better match to data.
9. PKC_slash_PKC_minus_n_minus_DAG: PKC_slash_PKC_minus_cytosolic [dendgeom] + DAG [dendgeom] <=> PKC_slash_PKC_minus_DAG [dendgeom]
   rate = kf * PKC_slash_PKC_minus_cytosolic * DAG - kb * PKC_slash_PKC_minus_DAG
   with kf = 7.54205e-17 litre^2 10^-6 mole^-1 second^-1, kb = 1.257e-14 litre second^-1
   kf raised 10 X based on Shinomura et al PNAS 88 5149-5153 1991 closer analysis of Shinomura et al: kf now 1e-8 (was 1.66e-8). Further tweak. To get sufficient AA synergy, increase kf to 1.5e-8 26 June 1996: Corrected DAG levels: reduce kf by 15x from 1.5e-8 to 1e-9
10. PKC_slash_PKC_minus_n_minus_DAG_minus_AA: PKC_slash_PKC_minus_DAG [dendgeom] + AA [dendgeom] <=> PKC_slash_PKC_minus_DAG_minus_AA [dendgeom]
   rate = kf * PKC_slash_PKC_minus_DAG * AA - kb * PKC_slash_PKC_minus_DAG_minus_AA
   with kf = 2.26257e-15 litre^2 10^-6 mole^-1 second^-1, kb = 2.514e-13 litre second^-1
   Reduced kf to 0.66X to match Shinomura et al data. Initial: kf = 3.3333e-9 New: 2e-9 Newer: 2e-8 kb was 0.2 now 2.
11. PLA2_slash_PLA2_minus_Ca_minus_act: PLA2_slash_PLA2_minus_cytosolic [dendgeom] + Ca [dendgeom] <=> PLA2_slash_PLA2_minus_Ca_star_ [dendgeom]
   rate = kf * PLA2_slash_PLA2_minus_cytosolic * Ca - kb * PLA2_slash_PLA2_minus_Ca_star_
   with kf = 1.25699e-13 litre^2 10^-6 mole^-1 second^-1, kb = 1.257e-14 litre second^-1
   Leslie and Channon BBA 1045 (1990) 261-270 fig6 pp267.
12. PLA2_slash_PIP2_minus_PLA2_minus_act: temp_minus_PIP2 [dendgeom] + PLA2_slash_PLA2_minus_cytosolic [dendgeom] <=> PLA2_slash_PIP2_minus_PLA2_star_ [dendgeom]
   rate = kf * temp_minus_PIP2 * PLA2_slash_PLA2_minus_cytosolic - kb * PLA2_slash_PIP2_minus_PLA2_star_
   with kf = 1.50841e-16 litre^2 10^-6 mole^-1 second^-1, kb = 6.285e-14 litre second^-1
13. PLA2_slash_PIP2_minus_Ca_minus_PLA2_minus_act: temp_minus_PIP2 [dendgeom] + PLA2_slash_PLA2_minus_Ca_star_ [dendgeom] <=> PLA2_slash_PIP2_minus_Ca_minus_PLA2_star_ [dendgeom]
   rate = kf * temp_minus_PIP2 * PLA2_slash_PLA2_minus_Ca_star_ - kb * PLA2_slash_PIP2_minus_Ca_minus_PLA2_star_
   with kf = 1.50841e-15 litre^2 10^-6 mole^-1 second^-1, kb = 1.257e-14 litre second^-1
14. PLA2_slash_DAG_minus_Ca_minus_PLA2_minus_act: DAG [dendgeom] + PLA2_slash_PLA2_minus_Ca_star_ [dendgeom] <=> PLA2_slash_DAG_minus_Ca_minus_PLA2_star_ [dendgeom]
   rate = kf * DAG * PLA2_slash_PLA2_minus_Ca_star_ - kb * PLA2_slash_DAG_minus_Ca_minus_PLA2_star_
   with kf = 3.77098e-16 litre^2 10^-6 mole^-1 second^-1, kb = 5.028e-13 litre second^-1
   27 June 1996 Scaled kf down by 0.015 from 3.33e-7 to 5e-9 to fit with revised DAG estimates and use of mole-fraction to calculate eff on PLA2.
15. PLA2_slash_Degrade_minus_AA: AA [dendgeom] <=> PLA2_slash_APC [dendgeom]
   rate = kf * AA - kb * PLA2_slash_APC
   with kf = 5.028e-14 litre second^-1, kb = 0 litre second^-1
   I need to check if the AA degradation pathway really leads back to APC. Anyway, it is a convenient buffered pool to dump it back into. For the purposes of the full model we use a rate of degradation of 0.2/sec Raised decay to 0.4 : see PLA35.g notes for Feb17
16. PLA2_slash_PLA2_star__minus_Ca_minus_act: PLA2_slash_PLA2_star_ [dendgeom] + Ca [dendgeom] <=> PLA2_slash_PLA2_star__minus_Ca [dendgeom]
   rate = kf * PLA2_slash_PLA2_star_ * Ca - kb * PLA2_slash_PLA2_star__minus_Ca
   with kf = 7.54205e-13 litre^2 10^-6 mole^-1 second^-1, kb = 1.257e-14 litre second^-1
   To start off, same kinetics as the PLA2-Ca-act direct pathway. Oops ! Missed out the Ca input to this pathway first time round. Let\'s raise the forward rate about 3x to 5e-6. This will let us reduce the rather high rates we have used for the kenz on PLA2*-Ca. In fact, it may be that the rates are not that different, just that this pathway for getting the PLA2 to the memb is more efficien....
17. PLA2_slash_dephosphorylate_minus_PLA2_star_: PLA2_slash_PLA2_star_ [dendgeom] <=> PLA2_slash_PLA2_minus_cytosolic [dendgeom]
   rate = kf * PLA2_slash_PLA2_star_ - kb * PLA2_slash_PLA2_minus_cytosolic
   with kf = 2.1369e-14 litre second^-1, kb = 0 litre second^-1
18. Ras_minus_act_minus_craf: MAPK_slash_craf_minus_1_star_ [dendgeom] + Ras_slash_GTP_minus_Ras [dendgeom] <=> MAPK_slash_Raf_star__minus_GTP_minus_Ras [dendgeom]
   rate = kf * MAPK_slash_craf_minus_1_star_ * Ras_slash_GTP_minus_Ras - kb * MAPK_slash_Raf_star__minus_GTP_minus_Ras
   with kf = 1.25699e-12 litre^2 10^-6 mole^-1 second^-1, kb = 6.285e-14 litre second^-1
   Assume the binding is fast and limited only by the amount of Ras* available. So kf=kb/[craf-1] If kb is 1/sec, then kf = 1/0.2 uM = 1/(0.2 * 6e5) = 8.3e-6 Later: Raise it by 10 X to 4e-5 From Hallberg et al JBC 269:6 3913-3916 1994, 3% of cellular Raf is complexed with Ras. So we raise kb 4x to 4 This step needed to memb-anchor and activate Raf: Leevers et al Nature 369 411-414 May 16, 2003 Changed Ras and Raf to synaptic levels, an increase of about 2x for each. To maintain the percentage of complexed Raf, reduced the kf by 2.4 fold to 10.
19. Ras_slash_dephosph_minus_GEF: Ras_slash_GEF_star_ [dendgeom] <=> Ras_slash_inact_minus_GEF [dendgeom]
   rate = kf * Ras_slash_GEF_star_ - kb * Ras_slash_inact_minus_GEF
   with kf = 1.257e-13 litre second^-1, kb = 0 litre second^-1
20. Ras_slash_Ras_minus_intrinsic_minus_GTPase: Ras_slash_GTP_minus_Ras [dendgeom] <=> Ras_slash_GDP_minus_Ras [dendgeom]
   rate = kf * Ras_slash_GTP_minus_Ras - kb * Ras_slash_GDP_minus_Ras
   with kf = 1.257e-17 litre second^-1, kb = 0 litre second^-1
   This is extremely slow (1e-4), but it is significant as so little GAP actually gets complexed with it that the total GTP turnover rises only by 2-3 X (see Gibbs et al, JBC 265(33) 20437-20422) and Eccleston et al JBC 268(36) 27012-27019 kf = 1e-4
21. Ras_slash_dephosph_minus_GAP: Ras_slash_GAP_star_ [dendgeom] <=> Ras_slash_GAP [dendgeom]
   rate = kf * Ras_slash_GAP_star_ - kb * Ras_slash_GAP
   with kf = 1.257e-14 litre second^-1, kb = 0 litre second^-1
   Assume a reasonably good rate for dephosphorylating it, 1/sec
22. Ras_slash_CaM_minus_bind_minus_GEF: Ras_slash_inact_minus_GEF [dendgeom] + CaM_slash_CaM_minus_Ca4 [dendgeom] <=> Ras_slash_CaM_minus_GEF [dendgeom]
   rate = kf * Ras_slash_inact_minus_GEF * CaM_slash_CaM_minus_Ca4 - kb * Ras_slash_CaM_minus_GEF
   with kf = 2.51398e-11 litre^2 10^-6 mole^-1 second^-1, kb = 1.257e-13 litre second^-1
   We have no numbers for this. It is probably between the two extremes represented by the CaMKII phosph states, and I have used guesses based on this. kf=1e-4 kb=1 The reaction is based on Farnsworth et al Nature 376 524-527 1995 28 Feb 2006: Increased affinity 36-fold to account for Ca input to MAPK cascade, possibly folding in other pathway inputs. 21 April 2006: Altered affinity to same level as pkm_mapk21.g model to prevent spontaneous turnon. Kf = 200, Kb = 1.
23. CaM_slash_CaM_minus_TR2_minus_bind_minus_Ca: CaM_slash_CaM [dendgeom] + 2 Ca [dendgeom] <=> CaM_slash_CaM_minus_TR2_minus_Ca2 [dendgeom]
   rate = kf * CaM_slash_CaM * Ca^2 - kb * CaM_slash_CaM_minus_TR2_minus_Ca2
   with kf = 9.05052e-12 litre^3 10^-6 mole^-2 second^-1, kb = 9.0504e-12 litre second^-1
   Lets use the fast rate consts here. Since the rates are so different, I am not sure whether the order is relevant. These correspond to the TR2C fragment. We use the Martin et al rates here, plus the Drabicowski binding consts. All are scaled by 3X to cell temp. kf = 2e-10 kb = 72 Stemmer & Klee: K1=.9, K2=1.1. Assume 1.0uM for both. kb/kf=3.6e11. If kb=72, kf = 2e-10 (Exactly the same !)....
24. CaM_slash_CaM_minus_TR2_minus_Ca2_minus_bind_minus_Ca: CaM_slash_CaM_minus_TR2_minus_Ca2 [dendgeom] + Ca [dendgeom] <=> CaM_slash_CaM_minus_Ca3 [dendgeom]
   rate = kf * CaM_slash_CaM_minus_TR2_minus_Ca2 * Ca - kb * CaM_slash_CaM_minus_Ca3
   with kf = 4.52523e-13 litre^2 10^-6 mole^-1 second^-1, kb = 1.257e-12 litre second^-1
   K3 = 21.5, K4 = 2.8. Assuming that the K4 step happens first, we get kb/kf = 2.8 uM = 1.68e6 so kf =6e-6 assuming kb = 10
25. CaM_slash_CaM_minus_Ca3_minus_bind_minus_Ca: CaM_slash_CaM_minus_Ca3 [dendgeom] + Ca [dendgeom] <=> CaM_slash_CaM_minus_Ca4 [dendgeom]
   rate = kf * CaM_slash_CaM_minus_Ca3 * Ca - kb * CaM_slash_CaM_minus_Ca4
   with kf = 5.84508e-14 litre^2 10^-6 mole^-1 second^-1, kb = 1.257e-12 litre second^-1
   Use K3 = 21.5 uM here from Stemmer and Klee table 3. kb/kf =21.5 * 6e5 so kf = 7.75e-7, kb = 10
26. Ras_minus_act_minus_unphosph_minus_raf: MAPK_slash_craf_minus_1 [dendgeom] + Ras_slash_GTP_minus_Ras [dendgeom] <=> MAPK_slash_Raf_minus_GTP_minus_Ras [dendgeom]
   rate = kf * MAPK_slash_craf_minus_1 * Ras_slash_GTP_minus_Ras - kb * MAPK_slash_Raf_minus_GTP_minus_Ras
   with kf = 7.54205e-13 litre^2 10^-6 mole^-1 second^-1, kb = 1.257e-13 litre second^-1
   18 May 2003. This reaction is here to provide basal activity for MAPK as well as the potential for direct EGF stimulus without PKC activation. Based on model from FB/fb28c.g: the model used for MKP-1 turnover. The rates there were constrained by basal activity values.
27. Ca_diff: Ca_input [dendgeom] <=> Ca [dendgeom]
   rate = kf * Ca_input - kb * Ca
   with kf = 2.514e-13 litre second^-1, kb = 2.514e-13 litre second^-1
28. PLA2_slash_PLA2_minus_Ca_star__slash_kenz_1: PLA2_slash_APC [dendgeom] + PLA2_slash_PLA2_minus_Ca_star_ [dendgeom] <=> PLA2_slash_PLA2_minus_Ca_star__slash_kenz_slash_kenz_cplx [dendgeom]
   rate = k1 * PLA2_slash_APC * PLA2_slash_PLA2_minus_Ca_star_ - k2 * PLA2_slash_PLA2_minus_Ca_star__slash_kenz_slash_kenz_cplx
   with k1 = 1.69697e-13 litre^2 10^-6 mole^-1 second^-1, k2 = 2.71512e-12 litre second^-1
   10 x raise oct22 12 x oct 24, set k2 = 4 * k3
29. PLA2_slash_PLA2_minus_Ca_star__slash_kenz_2: PLA2_slash_PLA2_minus_Ca_star__slash_kenz_slash_kenz_cplx [dendgeom] => AA [dendgeom] + PLA2_slash_PLA2_minus_Ca_star_ [dendgeom]
   rate = k3 * PLA2_slash_PLA2_minus_Ca_star__slash_kenz_slash_kenz_cplx
   with k3 = 6.7878e-13 litre second^-1
30. PLA2_slash_PIP2_minus_PLA2_star__slash_kenz_1: PLA2_slash_APC [dendgeom] + PLA2_slash_PIP2_minus_PLA2_star_ [dendgeom] <=> PLA2_slash_PIP2_minus_PLA2_star__slash_kenz_slash_kenz_cplx [dendgeom]
   rate = k1 * PLA2_slash_APC * PLA2_slash_PIP2_minus_PLA2_star_ - k2 * PLA2_slash_PIP2_minus_PLA2_star__slash_kenz_slash_kenz_cplx
   with k1 = 3.46931e-13 litre^2 10^-6 mole^-1 second^-1, k2 = 5.55091e-12 litre second^-1
   10 X raise oct 22 12 X further raise oct 24 to allow for correct conc of enzyme
31. PLA2_slash_PIP2_minus_PLA2_star__slash_kenz_2: PLA2_slash_PIP2_minus_PLA2_star__slash_kenz_slash_kenz_cplx [dendgeom] => AA [dendgeom] + PLA2_slash_PIP2_minus_PLA2_star_ [dendgeom]
   rate = k3 * PLA2_slash_PIP2_minus_PLA2_star__slash_kenz_slash_kenz_cplx
   with k3 = 1.38773e-12 litre second^-1
32. PLA2_slash_PIP2_minus_Ca_minus_PLA2_star__slash_kenz_1: PLA2_slash_APC [dendgeom] + PLA2_slash_PIP2_minus_Ca_minus_PLA2_star_ [dendgeom] <=> PLA2_slash_PIP2_minus_Ca_minus_PLA2_star__slash_kenz_slash_kenz_cplx [dendgeom]
   rate = k1 * PLA2_slash_APC * PLA2_slash_PIP2_minus_Ca_minus_PLA2_star_ - k2 * PLA2_slash_PIP2_minus_Ca_minus_PLA2_star__slash_kenz_slash_kenz_cplx
   with k1 = 1.13128e-12 litre^2 10^-6 mole^-1 second^-1, k2 = 1.81008e-11 litre second^-1
   10 x raise oct 22 12 x and rescale for k2 = 4 * k3 convention oct 24 Increase further to get the match to expt, which was spoilt due to large accumulation of PLA2 in the enzyme complexed forms. Lets raise k3, leaving the others at k1 = 1.5e-5 and k2 = 144 since they are large already.
33. PLA2_slash_PIP2_minus_Ca_minus_PLA2_star__slash_kenz_2: PLA2_slash_PIP2_minus_Ca_minus_PLA2_star__slash_kenz_slash_kenz_cplx [dendgeom] => AA [dendgeom] + PLA2_slash_PIP2_minus_Ca_minus_PLA2_star_ [dendgeom]
   rate = k3 * PLA2_slash_PIP2_minus_Ca_minus_PLA2_star__slash_kenz_slash_kenz_cplx
   with k3 = 4.5252e-12 litre second^-1
34. PLA2_slash_DAG_minus_Ca_minus_PLA2_star__slash_kenz_1: PLA2_slash_APC [dendgeom] + PLA2_slash_DAG_minus_Ca_minus_PLA2_star_ [dendgeom] <=> PLA2_slash_DAG_minus_Ca_minus_PLA2_star__slash_kenz_slash_kenz_cplx [dendgeom]
   rate = k1 * PLA2_slash_APC * PLA2_slash_DAG_minus_Ca_minus_PLA2_star_ - k2 * PLA2_slash_DAG_minus_Ca_minus_PLA2_star__slash_kenz_slash_kenz_cplx
   with k1 = 1.88554e-12 litre^2 10^-6 mole^-1 second^-1, k2 = 3.0168e-11 litre second^-1
   10 X raise oct 22 12 X raise oct 24 + conversion to k2 =4 * k3
35. PLA2_slash_DAG_minus_Ca_minus_PLA2_star__slash_kenz_2: PLA2_slash_DAG_minus_Ca_minus_PLA2_star__slash_kenz_slash_kenz_cplx [dendgeom] => AA [dendgeom] + PLA2_slash_DAG_minus_Ca_minus_PLA2_star_ [dendgeom]
   rate = k3 * PLA2_slash_DAG_minus_Ca_minus_PLA2_star__slash_kenz_slash_kenz_cplx
   with k3 = 7.542e-12 litre second^-1
36. PLA2_slash_PLA2_star__minus_Ca_slash_kenz_1: PLA2_slash_APC [dendgeom] + PLA2_slash_PLA2_star__minus_Ca [dendgeom] <=> PLA2_slash_PLA2_star__minus_Ca_slash_kenz_slash_kenz_cplx [dendgeom]
   rate = k1 * PLA2_slash_APC * PLA2_slash_PLA2_star__minus_Ca - k2 * PLA2_slash_PLA2_star__minus_Ca_slash_kenz_slash_kenz_cplx
   with k1 = 3.77098e-12 litre^2 10^-6 mole^-1 second^-1, k2 = 6.0336e-11 litre second^-1
   This form should be 3 to 6 times as fast as the Ca-only form. I have scaled by 4x which seems to give a 5x rise. 10x raise Oct 22 12 x oct 24, changed k2 = 4 * k3

This is Ajay_Bhalla_2007_Bistable (BioModels MODEL9147091146).

Publication: PMID 19404460 (part 1 of 2)